MetaCore pathway analysis of the coexpression gene network involving KDM1A in pancreatic cancer
Multiple Comprehensive Analyses Identify Lysine Demethylase KDM as a Potential Therapeutic Target for Pancreatic Cancer. Wan-Jou Shen, et al. Int J Med Sci. 2024;21(11). PMC11373554, F5

MetaCore pathway analysis of the coexpression gene network involving KDM1A in pancreatic cancer. We extracted the top 1000 genes coexpressed with KDM1A from the TCGA database. We conducted a pathway analysis and generated a pathway list ordered by the -log p value. The "Ephrin receptors pathway" ranked highest in the biological process category. The figure illustrates interactions between genes and proteins, with symbols representing proteins and arrows depicting protein interactions (green for activation, red for inhibition)

Automatic matches of the figure's words to Homo sapiens gene names (unchecked): APC, NDUFA13, PLAU, ATR, ATM, RHO, CTNNB1, CDC42, RAP1A, RAC1, CDH1
